Blepharo-cheilo-dontic syndrome
Organism: Homo sapiens
Source: DisGeNet, disease

Members (2):
1. CDH1, CTNND1